Source: MetaCyc pathway diagram

Processes:
1. H+ + gln + NADPH + 2-oxoglutarate => NADP+ + 2 glu
   catalysed by: glutamate synthase (GltB, GltD) (needs or is activated by FAD, FMN) (inhibited by met, 6-diazo-5-oxonorleucine); glutamate synthase (GltA, GltB) (needs or is activated by FAD, FMN) (inhibited by met, L-methionine sulfone, NADP+, Mg2+, Ca2+, Mn2+); GltA

Pathway name: L-glutamine degradation II

Identifier: GLUTAMINEFUM-PWY
